EC 3.4.24.29: aureolysin

Reaction catalysed:
- Cleavage of insulin B chain with specificity similar to that of thermolysin, preferring hydrophobic P1' residues. Activates the glutamyl endopeptidase (EC 3.4.21.19) of Staphylococcus aureus
Other names: Staphylococcus aureus neutral proteinase
Comments:
- Earlier confused with staphylokinase.
- Belongs to peptidase family M4.
- Formerly EC 3.4.24.4 and EC 3.4.99.22.
Class: Hydrolases (EC 3.-.-.-) > Acting on peptide bonds (peptidases) (EC 3.4.-.-) > Metalloendopeptidases (EC 3.4.24.-)
Cofactors recorded on its proteins: Ca(2+) (1), Zn(2+) (1)

Swiss-Prot proteins (1 in 1 organisms):
- Staphylococcus aureus: aur (P81177)
